MNXR113763: GDP-beta-L-colitose:NADP+ 4-oxidoreductase (5-epimerizing)

Reaction: GDP-4-dehydro-3,6-dideoxy-alpha-D-mannose + H(+) + NADPH = GDP-beta-L-colitose + NADP(+)
Mass and charge balanced.
Compounds:
- GDP-4-dehydro-3,6-dideoxy-alpha-D-mannose (MNXM11650; chebi:73931), C16H21N5O14P2, charge -2, SMILES C[C@H]1O[C@H](OP(=O)([O-])OP(=O)([O-])OC[C@H]2O[C@@H](N3C=NC4=C3N=C(N)NC4=O)[C@H](O)[C@@H]2O)[C@@H](O)CC1=O
- H(+) (MNXM1; mnx:PROTON), H, charge 1, SMILES [H+]
- NADPH (MNXM738702; chebi:57783), C21H26N7O17P3, charge -4, SMILES NC(=O)C1=CN([C@@H]2O[C@H](COP(=O)([O-])OP(=O)([O-])OC[C@H]3O[C@@H](N4C=NC5=C4N=CN=C5N)[C@H](OP(=O)([O-])[O-])[C@@H]3O)[C@@H](O)[C@H]2O)C=CC1
- GDP-beta-L-colitose (MNXM18026; chebi:73932), C16H23N5O14P2, charge -2, SMILES C[C@@H]1O[C@H](OP(=O)([O-])OP(=O)([O-])OC[C@H]2O[C@@H](N3C=NC4=C3N=C(N)NC4=O)[C@H](O)[C@@H]2O)[C@@H](O)C[C@@H]1O
- NADP(+) (MNXM5; chebi:58349), C21H25N7O17P3, charge -3, SMILES NC(=O)C1=CC=C[N+]([C@@H]2O[C@H](COP(=O)([O-])OP(=O)([O-])OC[C@H]3O[C@@H](N4C=NC5=C4N=CN=C5N)[C@H](OP(=O)([O-])[O-])[C@@H]3O)[C@@H](O)[C@H]2O)=C1
EC numbers: 1.1.1.356 (GDP-L-colitose synthase)

The same reaction in each source database:
- KEGG R10421 (GDP-beta-L-colitose:NADP+ 4-oxidoreductase (5-epimerizing)): GDP-beta-L-colitose + NADP+ <=> GDP-4-dehydro-3,6-dideoxy-alpha-D-mannose + NADPH + H+
- Rhea 36563: GDP-beta-L-colitose + NADP(+) = GDP-4-dehydro-3,6-dideoxy-alpha-D-mannose + NADPH + H(+)
- ModelSEED rxn37384 (RXN-8955.c.metaexp.NADP_NADPH; GDP-beta-L-colitose:NADP+ 4-oxidoreductase (5-epimerizing)): NADPH + H+ + GDP-4-dehydro-3,6-dideoxymannose = NADP + GDP-L-colitose
